Cholesterol metabolism in Haemonchus contortus
Subsystem of Haecon_GEMv05, a genome-scale metabolic model of Haemonchus contortus. It holds 31 reactions and 12 genes.

reaction | equation | compartment | EC | gene rule | PMID
acetyl-CoA:acetoacetyl-CoA C-acetyltransferase (thioester-hydrolysing, carboxymethyl-forming) | acetoacetyl-CoA + acetyl-CoA + H2O => CoA + H+ + HMG-CoA | cytosol | 2.3.3.10 | V3C99_015195 | 7913309, 11087424, 11108725, 1358203, 7893153
ATP:(R)-5-diphosphomevalonate carboxy-lyase (adding ATP | (R)-5-diphosphomevalonate + ATP => ADP + CO2 + isopentenyl-pPP + Pi | cytosol | 4.1.1.33 | V3C99_010855 | 8626466, 11108725, 12121718, 12520181, 12736493, 12913254, 14972328, 15467276, 17180682, 9375384
Dimethylallyl-diphosphate:isopentenyl-diphosphate dimethylallyltranstransferase | dimethylallyl-PP + isopentenyl-pPP => geranyl-PP + PPi | cytosol | 2.5.1.1, 2.5.1.10, 2.5.1.29 | V3C99_004842 or V3C99_008853 | 10026212, 9741684, 16684881, 11108725, 12121718, 17180682, 7295734, 8119922, 8188698
Geranyl-diphosphate:isopentenyl-diphosphate geranyltrans-transferase | geranyl-PP + isopentenyl-pPP => farnesyl-PP + PPi | cytosol | 2.5.1.1, 2.5.1.10, 2.5.1.29 | V3C99_004842 or V3C99_008853 | 10026212, 9741684, 16684881, 11108725, 12121718, 17180682, 7295734, 8119922, 8188698
Farnesyltranstransferase | farnesyl-PP + isopentenyl-pPP => PPi + 2-Trans,6-Trans,10-Trans-Geranylgeranyl Diphosphate | cytosol | 2.5.1.29 | V3C99_008853 | 17477828, 17477829
MAR01570 | H+ + NADPH + zymosterol => cholestenol + NADP+ | cytosol | 1.3.1.72 | V3C99_011012 | 12162789, 9291139, 9638657
(S)-3-hydroxy-3-methylglutaryl-CoA acetoacetate-lyase (acetyl-CoA-forming) | HMG-CoA => acetoacetate + acetyl-CoA | mitochondria | 4.1.3.4 | V3C99_018973 | 8440722, 164460
24-Dehydrocholesterol Reductase [Precursor] | FADH2 + desmosterol => cholesterol + FAD | endoplasmic reticulum | 2.3.1.42 | V3C99_011012 | 17984220, 19520779, 19520780
Hydroxymethylglutaryl Coenzyme A Lyase | HMG-CoA => acetyl-CoA + acetoacetate | peroxisome | 4.1.3.4 | V3C99_018973 | 11111079
Mevalonate Kinase (ATP) | (R)-mevalonate + ATP => ADP + H+ + (R)-5-phosphomevalonate | peroxisome | 2.7.1.36 | V3C99_001163 | 11111079
Phosphomevalonate Kinase | ATP + (R)-5-phosphomevalonate => ADP + (R)-5-diphosphomevalonate | peroxisome | 2.7.4.2 | V3C99_016290 | 11111079
Diphosphomevalonate Decarboxylase | ATP + (R)-5-diphosphomevalonate => ADP + CO2 + isopentenyl-pPP + Pi | peroxisome | 4.1.1.33 | V3C99_010855 | 8188698
Dimethylallyltranstransferase | isopentenyl-pPP + dimethylallyl-PP => PPi + geranyl-PP | peroxisome | 2.5.1.1 | V3C99_004842 | 8188698
Geranyltranstransferase | isopentenyl-pPP + geranyl-PP => PPi + farnesyl-PP | peroxisome | 2.5.1.10 | V3C99_004842 | 8188698
Isopentenyl-Diphosphate D-Isomerase | isopentenyl-pPP <=> dimethylallyl-PP | peroxisome | 5.3.3.2 | V3C99_001032 | 11111079
Cholesterol Monooxygenase | cholesterol + H+ + NADPH + O2 <=> H2O + NADP+ + 20-hydroxycholesterol | mitochondria | - | - | 1525048
Lanosterol D24-Reductase | NADP+ + lathosterol <=> H+ + NADPH + 5alpha-cholesta-7,24-dien-3beta-ol | endoplasmic reticulum | 1.3.1.72 | V3C99_011012 | 7946524
Methylsterol Monooxygenase | H+ + NADPH + 2 O2 + 14-demethyllanosterol => 2 H2O + NADP+ + 4alpha-carboxy-4beta-methyl-5alpha-cholesta-8,24-dien-3beta-ol | endoplasmic reticulum | 1.14.13.72 | - | 14653780, 6299366, 7430141
Biosynthesis of Steroids Enzyme Catalyzed | 2 H2O + 4alpha-methylzymosterol => CO2 + 6 H+ + zymosterol | endoplasmic reticulum | - | - | 11108725
Delta24-Sterol Reductase | H+ + NADPH + zymosterol <=> NADP+ + cholestenol | endoplasmic reticulum | 1.3.1.72 | V3C99_011012 | 12162789, 9291139, 9638657
MAR03419 | H+ + NADPH + desmosterol <=> NADP+ + cholesterol | nucleus | 1.1.1.35 | - | 11111101
MAR03536 | 3 24,25-dihydrolanosterol + CO2 <=> 2 H2O + 3 4,4-Dimethylcholesta-8(9),14-Dien-3Beta-Ol + 4 One Carbon Unit | cytosol | - | - | 11111101
MAR03598 | CO2 + 3 lanosterol => 3 4,4-dimethyl-5alpha-cholesta-8,14,24-trien-3beta-ol + 2 H2O + 4 One Carbon Unit | cytosol | - | - | 11111101
Desmosterol Reductase | H+ + NADPH + desmosterol => cholesterol + NADP+ | endoplasmic reticulum | - | V3C99_011012 | 17015489, 18216769, 6833883, 11229876
Hydrolysis of 1-Gamma-Linolenoyl-Cholesterol, Cholesterol-Ester (18:3, Delta 6, 9, 12) | H2O + 1-Gamma-Linolenoyl-Cholesterol, Cholesterol-Ester (18:3, Delta 6, 9, 12) => cholesterol + gamma-linolenate + H+ | lysosome | 3.1.1.13 | V3C99_000399 or V3C99_000401 or V3C99_000731 | 377822
Hydrolysis of 1-Linoleoyl-Cholesterol, Cholesterol-Ester (18:2, Delta 9, 12) | H2O + 1-Linoleoyl-Cholesterol, Cholesterol-Ester (18:2, Delta 9, 12) => cholesterol + H+ + linoleate | lysosome | 3.1.1.13 | V3C99_000399 or V3C99_000401 or V3C99_000731 | 377822
Hydrolysis of 1-Vaccenoyl-Cholesterol, Cholesterol-Ester (18:1, Delta 11) | H2O + 1-Vaccenoyl-Cholesterol, Cholesterol-Ester (18:1, Delta 11) => cholesterol + cis-vaccenic acid + H+ | lysosome | 3.1.1.13 | V3C99_000399 or V3C99_000401 or V3C99_000731 | 377822
Hydrolysis of 1-Timnodnoyl-Cholesterol, Cholesterol-Ester (20:5, Delta 5, 8, 11, 14, 17) | H2O + 1-Timnodnoyl-Cholesterol, Cholesterol-Ester (20:5, Delta 5,8,11,14,17) => cholesterol + EPA + H+ | lysosome | 3.1.1.13 | V3C99_000399 or V3C99_000401 or V3C99_000731 | 377822
Hydrolysis of Cholesteryl Arachidonate, Cholesterol-Ester (20:4, Delta 5, 8, 11, 14) | H2O + Cholesteryl Arachidonate, Cholesterol-Ester (20:4, Delta 5,8,11,14) => arachidonate + cholesterol + H+ | lysosome | 3.1.1.13 | V3C99_000399 or V3C99_000401 or V3C99_000731 | 377822
Hydrolysis of Cholesteryl Docosahexanoate, Cholesterol-Ester (22:6, Delta 4, 7, 10, 13, 16, 19) | H2O + Cholesteryl Docosahexanoate, Cholesterol-Ester (22:6, Delta 4,7,10,13,16,19) => cholesterol + DHA + H+ | lysosome | 3.1.1.13 | V3C99_000399 or V3C99_000401 or V3C99_000731 | 377822
Formation of Mevalonate-Lactone | (R)-mevalonate + H+ => H2O + Mevalonate-Lactone | cytosol | - | - | 11522061